Pathway figure: Proposed action model for the PI3K/AKT/FoxO3a pathway via ROS regulating DNA damage in the lung, liver, and kidney induced by Nano-TiO2 intratracheal administration
Paper: TiO2 Nanoparticles Caused DNA Damage in Lung and Extra-Pulmonary Organs Through ROS-Activated FOXO3a Signaling Pathway After Intratracheal Administration in Rats. Bin Han, et al. Int J Nanomedicine. 2020;15:6279-6294. PMC7449758, F7
Possible Homo sapiens genes, matched automatically to the figure's text: ROS1, XRCC1, GADD45A
Possible Mus musculus genes, matched automatically to the figure's text: Ros1, Xrcc1, Gadd45a

Caption: A proposed action model for the PI3K/AKT/FoxO3a pathway via ROS regulating DNA damage in the lung, liver, and kidney induced by Nano-TiO2 intratracheal administration.
